Curated chemical-gene interactions, Comparative Toxicogenomics Database
Organism: Mus musculus

Interactions in context:
- ACAA1B protein affects the reaction [pirinixic acid results in increased abundance of the compound] (PMID 19772884)
- [Olive Oil results in increased abundance of the compound] which results in increased phosphorylation of IRS1 protein (PMID 31672515)
- SCD1 protein results in increased abundance of the compound (PMID 19772884)

Effects on cell and tissue processes:
- [Olive Oil results in increased abundance of the compound] which affects fatty acid biosynthetic process, in Plasma (PMID 31672515)
- [[Olive Oil results in increased abundance of the compound] which affects fatty acid biosynthetic process] which results in increased abundance of Fatty Acids, Nonesterified, in Plasma (PMID 31672515)
- [2,3,7,8-tetrachlorodibenzofuran affects fatty acid metabolic process] which results in increased abundance of the compound, in Liver (PMID 39140734)
- AHR protein affects the reaction [[2,3,7,8-tetrachlorodibenzofuran affects fatty acid metabolic process] which results in increased abundance of the compound], in Liver (PMID 39140734)
- [Dietary Fats affects fatty acid metabolic process] which affects the abundance of the compound, in Liver (PMID 33070067)
- Dietary Fats affects the reaction [[endosulfan sulfate affects fatty acid metabolic process] which affects the abundance of the compound], in Liver (PMID 33070067)
- [endosulfan sulfate affects fatty acid metabolic process] which affects the abundance of the compound, in Liver (PMID 33070067)
- [hexabromocyclododecane affects lipid metabolic process] which affects the abundance of the compound, in Brain (PMID 39037918)

Compound: Fatty Acids, Monounsaturated (MeSH D005229)
